ANKRD46 (Homo sapiens): relations recorded in Comparative Toxicogenomics Database

ANKRD46 is affected by 2-methylcholine [PMID 21179406]; Lactic Acid [PMID 30851411]; Resveratrol [PMID 23557933]; Zinc deficiency [PMID 22171008]; all-trans-retinoic acid [PMID 23724009, 33167477]; aristolochic acid A [PMID 33212167]; benzo[a]pyrene diol epoxide I [PMID 20382639]; copper(II) sulfate [PMID 19549813]; cyclosporin A [PMID 20106945, 25562108]; dicrotophos [PMID 28302478]; disodium selenite [PMID 18175754]; formaldehyde [PMID 20655997]; lead(0) [PMID 28903495]; methyl methanesulfonate [PMID 23649840]; sunitinib [PMID 31533062]; trichostatin A [PMID 24935251]; urethane [PMID 28818685]; valproic acid [PMID 17292431, 24935251, 25979313, 29154799].